Organism: Homo sapiens

Ligands in cell-cell communication lists:
- L1CAM (Neural cell adhesion molecule L1): listed by CellPhoneDB v5, ICELLNET v2; Adhesion by L1CAM; ligand-receptor; Cell adhesion; PMID 10871287
- SPP1 (Osteopontin): listed by CellPhoneDB v5, ICELLNET v2; Adhesion by Osteopontin; ligand-receptor; Cell adhesion; PMID 1830891, 8970045, 8910476
- VCAM1 (Vascular cell adhesion protein 1): listed by CellPhoneDB v5, ICELLNET v2; Adhesion by VCAM; ligand-receptor; Cell adhesion; PMID 10209034
- F13A1 (Coagulation factor XIII A chain): listed by ICELLNET v2; Cell adhesion; PMID 10816592
- FN1 (Fibronectin): listed by ICELLNET v2; ECM interaction: FN1; PMID 11839764
- TNC (Tenascin): listed by CellPhoneDB v5; Adhesion by tenascin; ligand-receptor

Receptor: ITGB1+ITGA9